Possible Homo sapiens genes, matched automatically to the figure's text: FAS, CDKN2A, KDM6B, BAX, BID, BCL2L12, MDM2, MDM4, RPL26, BCL2, PERP, CCND3, CDK6, CDK2, CDK1, CDK4, RBL2, RB1, TFDP1, TFDP2

Caption: Components include genes identified by the cis-signature pathway enrichment () and 3 recently described p53 modifiers and cis-signature genes, RPL26, KDM6B/JMJD3 and BCL2L12, that are not captured by the current annotated gene sets. Amplified genes, red; deleted genes, blue. For each CNA, the locus, peak or region gene and frequency of alteration are noted (right).
Paper: Integrative Analysis Reveals an Outcome-associated and Targetable Pattern of p53 and Cell Cycle Deregulation in Diffuse Large B-cell Lymphoma. Stefano Monti, et al. Cancer Cell. ;22(3):359-372. PMC3778921, F4
Pathway figure: Integrative Analysis Reveals an Outcome-associated and Targetable Pattern of p53 and Cell Cycle Deregulation in Diffuse Large B-cell Lymphoma
